One subsystem of iYali, a genome-scale metabolic model of Yarrowia lipolytica: 2 reactions and 4 genes.

1. isocitrate dehydrogenase (NAD+), EC 1.1.1.41
   isocitrate + NAD => 2-oxoglutarate + CO2 + NADH  (mitochondrion)
   Genes: YALI0D06303g or (YALI0E05137g and YALI0D06303g) or YALI0E05137g
   Evidence: PMID 1644826
   KEGG R00709

2. ATP-citrate lyase, EC 2.3.3.8
   ATP + citrate + CoA => acetyl-CoA + ADP + oxaloacetate + phosphate  (cytoplasm)
   Genes: YALI0E34793g and YALI0D24431g
   Note: Reaction curated by previous model reconstruction (iNL895, iYL619_PCP, etc.)

Subsystem: Citrate cycle (TCA cycle)